Regulon: Fnr regulon
Species: Shewanella baltica OS155
Database: RegPrecise 3
Biological process: Anaerobic metabolism
Effector: Oxygen
Regulator family: CRP
Regulator locus tag: Sbal_2209
Regulog: Fnr - Shewanellaceae
Regulator type: Transcription factor
Size: 92 genes in 31 operons
Method: comparative genomics reconstruction; positions are relative to the first gene's start codon

Regulated operons:
- Sama_0549. Site: TTGATCAAGATCAG at -75 (score 4.3). Genes: Sama_0549 (Sbal_3565): Conserved hypothetical protein.
- ydhD. Site: GTGATGTGAATCAT at -152 (score 4.5). Genes: ydhD (Sbal_1783): Glutaredoxin-related protein.
- mtrD-mtrE-mtrF. Site: TTTACCTAGATCAA at -362 (score 4.2). Genes: mtrD (Sbal_1593): Periplasmic decaheme cytochrome c, MtrD; mtrE (Sbal_1592): Outer membrane protein, MtrE; mtrF (Sbal_1591): Decaheme cytochrome c, MtrF.
- cyaB. Site: TTGATCCAGATCAC at -97 (score 4.6). Genes: cyaB (Sbal_1182): Adenylate cyclase (EC 4.6.1.1).
- hupE. Site: GTGATTGAGATCAA at -82 (score 4.4). Genes: hupE (Sbal_3991): Predicted metal transporter.
- ccoN-ccoO-ccoQ-ccoP-ccoH-ccoI-ccoS-ccoX-fnr. Sites: TTGATCTAGATCAA at -212 (score 5.6); TTGATATTGCTCAA at -169 (score 4.5). Genes: ccoN (Sbal_2201): Cytochrome c oxidase, cbb3-type, subunit CcoN (EC 1.9.3.1); ccoO (Sbal_2202): Cytochrome c oxidase, cbb3-type, subunit CcoO (EC 1.9.3.1); ccoQ (Sbal_2203): Cytochrome c oxidase, cbb3-type, subunit CcoQ (EC 1.9.3.1); ccoP (Sbal_2204): Cytochrome c oxidase, cbb3-type, subunit CcoP (EC 1.9.3.1); ccoH (Sbal_2205): Cytochrome c oxidase, cbb3-type, biogenesis protein CcoH; ccoI (Sbal_2206): Cytochrome c oxidase, maturation protein CcoI; Copper-translocating P-type ATPase (EC 3.6.3.4); ccoS (Sbal_2207): Cytochrome c oxidase, maturation protein CcoS, involved in heme b insertion; ccoX (Sbal_2208): Cytochrome c oxidase, cbb3-type, predicted component; fnr (Sbal_2209): Anaerobic metabolism transcriptional regulator Fnr, Fnr family.
- nrfA. Site: TTGATCTAGCGCAA at -122 (score 5). Genes: nrfA (Sbal_0794): Nitrite reductase, cytochrome c(552) (EC 1.7.2.2).
- fdhD-SO4502. Site: TTGAACTAGATCAT at -183 (score 5). Genes: fdhD (Sbal_4130): Formate dehydrogenase chain D (EC 1.2.1.2); SO4502 (Sbal_4129): Conserved hupothetical protein.
- cydA-cydB-ybgT. Site: TTGATTTGCATCAA at -342 (score 4.9). Genes: cydA (Sbal_2979): Cytochrome d ubiquinol oxidase, subunit I (EC 1.10.3.-); cydB (Sbal_2978): Cytochrome d ubiquinol oxidase, subunit II (EC 1.10.3.-); ybgT (Sbal_2977): Cyd operon protein YbgT.
- coxB-coxA-coxZ-coxC. Site: GTGATCTTGATCAA at -313 (score 4.9). Genes: coxB (Sbal_0154): Cytochrome c oxidase, polypeptide II (EC 1.9.3.1); coxA (Sbal_0153): Cytochrome c oxidase, polypeptide I (EC 1.9.3.1); coxZ (Sbal_0152): Cytochrome c oxidase biogenesis protein, predicted copper delivery; coxC (Sbal_0151): Cytochrome c oxidase, polypeptide III (EC 1.9.3.1).
- uspE. Site: TTGATCTAGAACAA at -72 (score 4.9). Genes: uspE (Sbal_2210): Universal stress protein E.
- ompW. Site: TTGATTTGGATCAA at -103 (score 5.2). Genes: ompW (Sbal_1490): Outer membrane protein W precursor.
- narQ-narP. Site: TTGCGCTAGATCAA at -117 (score 4.9). Genes: narQ (Sbal_0793): Nitrate/nitrite sensor protein NarQ (EC 2.7.3.-); narP (Sbal_0792): Nitrate/nitrite response regulator protein NarP, LuxR family.
- nrfX-nrfB-nrfC-nrfD. Site: GTGATCGTGTTCAA at -93 (score 3.8). Genes: nrfX (Sbal_0180): Nitrite reductase, predicted component; nrfB (Sbal_0181): Nitrite reductase, subunit B; nrfC (Sbal_0182): Nitrite reductase, 4Fe-4S ferredoxin subunit; nrfD (Sbal_0183): Nitrite reductase, cytochrome c subunit.
- uspE. Site: TTGATCTAGAACAA at -72 (score 4.9). Genes: uspE (Sbal_4496): Universal stress protein E.
- bfr2-bfr1. Site: TTGATTTAGATCAA at -44 (score 5.3). Genes: bfr2 (Sbal_0932): Bacterioferritin; bfr1 (Sbal_0933): Bacterioferritin.
- napD-napA-napB. Site: TTGATCCGGATCGA at -146 (score 4.7). Genes: napD (Sbal_3510): Periplasmic nitrate reductase component NapD; napA (Sbal_3511): Periplasmic nitrate reductase precursor (EC 1.7.99.4); napB (Sbal_3512): Nitrate reductase cytochrome c550-type subunit.
- ccoN-ccoO-ccoQ-ccoP-ccoH-ccoI-ccoS-ccoX-fnr. Sites: TTGATCTAGATCAA at -212 (score 5.6); TTGATATTGCTCAA at -169 (score 4.5). Genes: ccoN (Sbal_4487): Cytochrome c oxidase, cbb3-type, subunit CcoN (EC 1.9.3.1); ccoO (Sbal_4488): Cytochrome c oxidase, cbb3-type, subunit CcoO (EC 1.9.3.1); ccoQ (Sbal_4489): Cytochrome c oxidase, cbb3-type, subunit CcoQ (EC 1.9.3.1); ccoP (Sbal_4490): Cytochrome c oxidase, cbb3-type, subunit CcoP (EC 1.9.3.1); ccoH (Sbal_4491): Cytochrome c oxidase, cbb3-type, biogenesis protein CcoH; ccoI (Sbal_4492): Cytochrome c oxidase, maturation protein CcoI; Copper-translocating P-type ATPase (EC 3.6.3.4); ccoS (Sbal_4493): Cytochrome c oxidase, maturation protein CcoS, involved in heme b insertion; ccoX (Sbal_4494): Cytochrome c oxidase, cbb3-type, predicted component; fnr (Sbal_4495): Anaerobic metabolism transcriptional regulator Fnr, Fnr family.
- napE2-napD2-napA2-napB2-napC2. Site: ATGATCTGGATCAA at -171 (score 5.4). Genes: napE2 (Sbal_1908): Periplasmic nitrate reductase component NapE; napD2 (Sbal_1909): Periplasmic nitrate reductase component NapD; napA2 (Sbal_1910): Periplasmic nitrate reductase precursor (EC 1.7.99.4); napB2 (Sbal_1911): Nitrate reductase cytochrome c550-type subunit; napC2 (Sbal_1912): Cytochrome c-type protein NapC.
- lldP-dld. Site: ATGATCTAGATCAT at -177 (score 5.3). Genes: lldP (Sbal_1354): L-lactate permease; dld (Sbal_1353): Predicted lactate dehydrogenase, Fe-S protein, FAD/FMN-containing.
- hmp. Site: TTGATCCAAATTAA at -68 (score 4.2). Genes: hmp (Sbal_1014): Nitric oxide dioxygenase (EC 1.14.12.17).
- hyaA-hyaB-hyaC-hyaD-hyaE-hyaF. Sites: TAGATCTACGTCAT at -163 (score 3.8); TTGATATACATCAA at -103 (score 4.9). Genes: hyaA (Sbal_1889): Ni/Fe-hydrogenase, small chain precursor (EC 1.12.5.1); hyaB (Sbal_1888): Ni/Fe-hydrogenase, large chain (EC 1.12.5.1); hyaC (Sbal_1887): Ni/Fe hydrogenase, cytochrome b subunit (EC 1.12.5.1); hyaD (Sbal_1886): Ni/Fe hydrogenase, maturation protease (EC 1.12.5.1); hyaE (Sbal_1885): Ni/Fe hydrogenase, predicted component (EC 1.12.5.1); hyaF (Sbal_1884): Ni/Fe hydrogenase, metallocenter assembly protein (EC 1.12.5.1).
- aceB-aceA. Site: ATGATTTATATCAT at -256 (score 4.4). Genes: aceB (Sbal_1316): Malate synthase (EC 2.3.3.9); aceA (Sbal_1317): Isocitrate lyase (EC 4.1.3.1).
- nrdD-nrdG. Site: ATGATCTGGATCAT at -122 (score 5.2). Genes: nrdD (Sbal_1665): Ribonucleotide reductase of class III (anaerobic), large subunit (EC 1.17.4.2); nrdG (Sbal_1666): Ribonucleotide reductase of class III (anaerobic), activating protein (EC 1.97.1.4).
- feoA-feoB. Sites: GTGATGTTGATCAC at -272 (score 4); TTGATCTAGGTAAA at -87 (score 4.3). Genes: feoA (Sbal_1594): Ferrous iron transport protein A; feoB (Sbal_1595): Ferrous iron transport protein B.
- SO0579. Site: TTGATGTAAGTCAA at -154 (score 4.5). Genes: SO0579 (Sbal_0539): Predicted serine/threonine protein kinase.
- aer. Site: GTGAGCTTTATCAA at -82 (score 4). Genes: aer (Sbal_1238): Aerotaxis sensor receptor protein.
- frdC1-frdA-frdB. Site: TTAATCTGGATCTA at -79 (score 4.3). Genes: frdC1 (Sbal_3749): Fumarate reductase, cytochrome b subunit; frdA (Sbal_3750): Fumarate reductase, flavoprotein subunit; frdB (Sbal_3751): Fumarate reductase, iron-sulfur protein (EC 1.3.99.1).
- frdC1-frdA-frdB. Site: TTGATCTGGCTCAC at -101 (score 4.6). Genes: frdC1 (Sbal_3936): Fumarate reductase, cytochrome b subunit; frdA (Sbal_3935): Fumarate reductase, flavoprotein subunit; frdB (Sbal_3934): Fumarate reductase, iron-sulfur protein (EC 1.3.99.1).
- moaA-moaC-moaD-moaE-modA-modB-modC. Site: GTGATCTAGGTTAA at -152 (score 3.9). Genes: moaA (Sbal_0284): Molybdenum cofactor biosynthesis protein MoaA; moaC (Sbal_0285): Molybdenum cofactor biosynthesis protein MoaC; moaD (Sbal_0286): Molybdenum cofactor biosynthesis protein D; moaE (Sbal_0287): Molybdenum cofactor biosynthesis protein MoaE; modA (Sbal_0288): Molybdenum ABC transporter, substrate-binding protein (TC 3.A.1.8.1); modB (Sbal_0289): Molybdenum ABC transporter, permease protein (TC 3.A.1.8.1); modC (Sbal_0290): Molybdenum ABC transporter, ATP-binding protein (TC 3.A.1.8.1).
- SO4504-SO4505-SO4506-SO4507-fdhX-fdhA1-fdhB1-fdhC1. Sites: GTGATCTGCCGCAA at -226 (score 4.2); ATGATCTAGTTCAA at -132 (score 4.8). Genes: SO4504 (Sbal_4131): Conserved hypothetical protein; SO4505 (Sbal_4132): Predicted formate dehydrogenase associated protein; SO4506 (Sbal_4133): Predicted iron-sulfur cluster-binding protein; SO4507 (Sbal_4134): Predicted formate dehydrogenase-specific chaperone; fdhX (Sbal_4135): Formate dehydrogenase subunit or accessory protein; fdhA1 (Sbal_4136): Formate dehydrogenase, major subunit (EC 1.2.1.2); fdhB1 (Sbal_4137): Formate dehydrogenase, iron-sulfur subunit (EC 1.2.1.2); fdhC1 (Sbal_4138): Formate dehydrogenase, gamma subunit.
